Regulon: NrdR regulon
Species: Burkholderia vietnamiensis G4
Database: RegPrecise 3
Biological process: Deoxyribonucleotide biosynthesis
Effector: Deoxyribonucleotides
Regulator family: NrdR
Regulator locus tag: Bcep1808_0739
Regulog: NrdR - Burkholderia
Regulator type: Transcription factor
Regulation mode: repressor
Size: 2 genes in 1 operons
Method: comparative genomics reconstruction; positions are relative to the first gene's start codon

Regulated operons:
Operon nrdA-nrdB
  Sites: CCACTATACTTGGTGC at -334 (score 5.7); GTACTAGATATAGTGT at -303 (score 5.3)
  nrdA (Bcep1808_0570): Ribonucleotide reductase of class Ia (aerobic), alpha subunit (EC 1.17.4.1)
  nrdB (Bcep1808_0571): Ribonucleotide reductase of class Ia (aerobic), beta subunit (EC 1.17.4.1)
